Caption: An Overview of the PKT Human Disease Mechanism Knowledge Graph. This figure provides a high-level overview of the primary node and edge types in the PKT Human Disease Mechanism knowledge graph. (a) illustrates the relationships between the core set of Open Biological and Biomedical Ontology (OBO) Foundry ontologies when including their imported ontologies (as of August 2022). (b) illustrates the edges or triples that are added to the core set of merged ontologies in (a). Shared colors between (a) and (b) represent a single resource. For example, chemicals, cofactors, and catalysts share the same color (maroon) and are part of ChEBI. This is the same for the RO, which is represented in (b) as the black lines between nodes. The green and yellow rectangles indicate data sources that are not from an OBO Foundry ontology and the specific ontology used to integrate them with the core set of ontologies in (a). For example, variant, transcript, and gene data are connected to the core ontology set via the SO. Acronyms: CL (Cell ontology); CLO (Cell Line Ontology); ChEBI (Chemical Entities of Biological Interest); GO (Gene Ontology); HPO (Human Phenotype Ontology); Mondo (Mondo Disease Ontology); PRO (Protein Ontology); PW (Pathway Ontology); SO (Sequence Ontology); VO (Vaccine Ontology); Uberon (Uber-Anatomy Ontology).
Paper: An open source knowledge graph ecosystem for the life sciences. Tiffany J. Callahan, et al. Sci Data. 2024;11:363. PMC11009265, F5
Pathway figure: An open source knowledge graph ecosystem for the life sciences
